Relations between molecules in a Homo sapiens pathway from PathBank.
The pairs below are inferred automatically from reactions and complexes. Any citations are for those, not for the pair itself.

- ATP is used to produce adenosine 5'-monophosphate, diphosphate(4-).

Genes (0): 
Small molecules (3): ATP; adenosine 5'-monophosphate; diphosphate(4-)

Pathway: Oxytetracycline Action Pathway